# 3-oxo-5beta-steroid:NADP+ 4,5-oxidoreductase
KEGG reaction R13168

## Equation
3-Oxo-5beta-steroid + NADP+ <=> 3-Oxo-Delta4-steroid + NADPH + H+

## Compounds
- NADPH (C00005, C21H30N7O17P3)
- NADP+ (C00006, C21H29N7O17P3)
- H+ (C00080, H)
- 3-Oxo-Delta4-steroid (C00619, C19H28O)
- 3-Oxo-5beta-steroid (C02797, C19H30O)

## Substrate-product pairs
- 3-Oxo-Delta4-steroid / 3-Oxo-5beta-steroid (RC00145)

## Enzymes
- Delta4-3-oxosteroid 5beta-reductase (EC 1.3.1.3)

## Comment
- general reaction
